# Glutamate decarboxylase 2 complex
Organism: Homo sapiens
Complex Portal accession: CPX-3033
Also called: glutamic acid decarboxylase 2; GAD65 complex; DCE2 complex
Assembly: Homodimer

An essential enzyme that catalyzes the production of the inhibitory neurotransmitter GABA (gamma-aminobutyric acid, CHEBI:16865) from glutamate (CHEBI:16015) and controls fundamental processes such as neurogenesis, synaptogenesis, movement and tissue development and protection against neural injury. and is used as energy source through GABA shunt. Involved in intermediary metabolism, participating in the GABA shunt, which bypasses two steps of the TCA cycle. Approximately 80% of GAD2 exists in the inactive apo form and is activated to produce extra GABA when required.

Properties: GAD2 is always membrane-anchored.

Gene Ontology: glutamate decarboxylation to succinate (GO:0006540); protein-pyridoxal-5-phosphate linkage (GO:0018352); gamma-aminobutyric acid biosynthetic process (GO:0009449); gamma-aminobutyric acid secretion, neurotransmission (GO:0061534); negative regulation of synaptic transmission, GABAergic (GO:0032229); glutamate decarboxylase complex (GO:1902793); glutamate binding (GO:0016595); neurotransmitter biosynthetic process (GO:0042136)

Components:
- pyridoxal 5'-phosphate (CHEBI:18405), 2 copies
- GAD2 (Glutamate decarboxylase 2, UniProt Q05329), 2 copies

Disease: Stiff-Person Syndrome (SPS) [EFO:0007498]: a disabling disorder characterised by muscle rigidity and episodic spasms of the musculature, thought to be due to autoimmune-mediated dysfunction of supraspinal GABAergic inhibitory neurons. Hyperexcitability of the motor cortex in SPS has been demonstrated. Production of auto-antibodies to GAD2 results in a reduction in brain levels of GABA, prominent in the motor cortex.
EC: 4.1.1.15
Reactome: R-HSA-947480, R-HSA-888574
PDB structures: 2okk
Evidence: physical interaction evidence used in manual assertion (ECO:0000353); intact:EBI-15628358
References: PMID 20636380